One subsystem of OptFlux repository model iTO977, a genome-scale metabolic model of Saccharomyces cerevisiae S288C: 1 reaction and 1 gene.

1. Ap4A hydrolase
   P1,P4-bis(5'-adenosyl) tetraphosphate_C20H28N10O19P4 <-> 2 ADP_C10H15N5O10P2  (cytoplasm)
   Genes: HNT2 [YDR305C]

Subsystem: Purine and Pyrimidine Biosynthesis